Receptor: VSIR
Organism: Homo sapiens
Protein name: V-type immunoglobulin domain-containing suppressor of T-cell activation

Ligands in cell-cell communication lists:
- IGSF11 (Immunoglobulin superfamily member 11): listed by ConnectomeDB2025, ICELLNET v2, LIANA consensus, NicheNet v2, connectomeDB2020; plasma membrane ligand; PMID 30220083
- HLA-E (HLA class I histocompatibility antigen, alpha chain E): listed by CellPhoneDB v5, ICELLNET v2, OmniPath ligrecextra; ligand-receptor; HLA recognition; PMID 35922511
- HLA-F (HLA class I histocompatibility antigen, alpha chain F): listed by CellPhoneDB v5, ICELLNET v2, OmniPath ligrecextra; ligand-receptor; HLA recognition; PMID 35922511
- TNF (Tumor necrosis factor): listed by CellPhoneDB (via LIANA), CellTalkDB, LIANA consensus; PMID 32103204
- BMP10 (Bone morphogenetic protein 10): listed by CellPhoneDB (via LIANA), LIANA consensus
- CCL4L1 (C-C motif chemokine 4-like): listed by CellPhoneDB (via LIANA), LIANA consensus
- SEMA4F (Semaphorin-4F): listed by Cellinker (via LIANA), NicheNet v2
- LGALS9 (Galectin-9): listed by ConnectomeDB2025; PMID 33329552
- LRIG1 (Leucine-rich repeats and immunoglobulin-like domains protein 1): listed by ConnectomeDB2025; PMID 38758807